Lrrfip2: innate immunity interactions
Curated in InnateDB. Organism: Mus musculus.

Complex of 3 interactors (physical association). anti bait coimmunoprecipitation, peritoneal macrophage, peritoneum, PMID 23942110; anti tag coimmunoprecipitation, epithelial cell, kidney cell line, PMID 23942110
Lrrfip2 interacts with Flii (physical association). anti tag coimmunoprecipitation, epithelial cell, kidney cell line, PMID 23942110
Lrrfip2 interacts with Nlrp3 (physical association). anti tag coimmunoprecipitation, epithelial cell, kidney cell line, PMID 23942110
Lrrfip2 interacts with Pycard (physical association). anti tag coimmunoprecipitation, epithelial cell, kidney cell line, PMID 23942110